Possible mechanisms contributing to impaired fertility in females and males with schistosome infections
Schistosomiasis: a Neglected Cause of Infertility in Females and Males. Sheridan F. Bowers, et al. Curr Opin Infect Dis. 2025 Oct 01;38(5). PMC12450428, F1

Via multiple mechanisms, schistosome infection may decrease fertility along the physiologic pathway from ovulation in the female and spermatogenesis and semen production in the male to implantation and establishment of healthy pregnancy
